Interplays between auxin and GA signaling coordinate early fruit development
Interplays between auxin and GA signaling coordinate early fruit development. Hai He, et al. Hortic Res. 2022;9:uhab078. PMC8955447, F2

A model of DELLA and ARF/IAA function. a DELLA protein negatively regulates GA responses. In the presence of GA, the formation of a GA-GID1-DELLA complex leads to degradation of the DELLA protein by the 26S proteasome pathway, which promotes the expression of target genes (top panel). In the presence of auxin, the formation of an ARF-IAA complex leads to degradation of the IAA protein by the 26S proteasome pathway, which regulates the expression of auxin response genes (bottom panel). b The regulation of fruit growth by DELLA and the SlARF7/SlIAA9 pathway during tomato fruit development. DELLA and SlARF7/SlIAA9 regulate the GA biosynthesis pathway antagonistically. The additive regulation of fruit growth–related genes by DELLA and SlARF7/SlIAA9. 1, Protein–protein interaction between DELLA and SlARF7/SlIAA9. 2, GA treatment significantly reduced the enrichment of SlARF7 at the EXP5 locus. c DELLA and FveARF8 function in strawberry accessory fruit development. FveARF8 inhibits the expression of FveGID in strawberry accessory fruit development. 3, Protein–protein interactions between FveARF8 and DELLA.
